One subsystem of iJN1463, a genome-scale metabolic model of Pseudomonas putida KT2440: 348 reactions.

Boundary reactions, extracellular space, leaves the system: 1,2-Diacyl-sn-glycerol (dihexadecanoyl, n-C16:0); 1,2-Diacyl-sn-glycerol (dioctadecanoyl, n-C18:0); 1 3 Diaminopropane; 1,5-Diaminopentane; 1 Acyl sn glycerol hexadecanoate; 1 Acyl sn glycerol octadecanoate; 1 Acyl sn glycerol nC181d9; 1 Acyl sn glycerol nC182d9d12; 2,5-diketo-D-gluconate; Meso-2,6-Diaminoheptanedioate; 2-Aminoethylphosphonate; 2-Dehydro-3-deoxy-D-gluconate; 2-Dehydro-D-gluconate; N 2 methyl 3 5 dinitrophenyl 4 methyl 3 5 dinitroaniline; 3,4-Dihydroxybenzoate; 3,4-Dihydroxy-trans-cinnamate; 3,4-Dihydroxy-L-phenylalanine; N N bis 3 5 dinitrotolyl amine; 3 Hydroxy 4 acetylthiobutanoic acid; 3-Methylbutanoic acid; R R 2 3 Butanediol; Biotin; Butanesulfonate; Benzoate; L-Carnosine; Catechol; Cobinamide; Cob(I)alamin; Cadmium; Cellulose (n=4 repeating units); Cys Gly; Choline; Choline sulfate; Chorismate; Trans-Cinnamate; Citrate; Chloramphenicol; Carboxymycobactin T (R=8 carbon, final carbon is carboxyl group); Carbon monoxide; Coniferol; Creatine cytosol; L-Carnitine; Chromite; Chromate; Creatinine; Cytosine; Cu+; Hydrogen cyanide; D-Cysteine; L-Cysteine; 1 2 Diacyl sn glycerol nC181d9; 1 2 Diacyl sn glycerol nC182d9d12; Decanoate (n-C10:0); Dodecanoate (n-C12:0); 1 4 Diguanidinobutane; Dimmer of D mannuronate; N,N-Dimethylglycine; Dimethyl sulfone; Dopamine; L Ectoine; Enterochelin; Ethanolamine; Ethanesulfonate; Ethanol; Formaldehyde; Iron(III) chelated carboxymycobactin T (R=8 carbon, final carbon is carboxyl group); Iron (Fe3+); Fe(III)dicitrate; Iron III chelated mycobactin T; Ferrypyoverdine; Ferrypyoverdine P putida KT2440 specific; Ferrichrome; Ferrichrome minus Fe(III); Fe-enterobactin; Generic ferrioxamine-Fe-III; Ferroxamine minus Fe(3); Ferulate; Formate; D-Fructose; Fumarate; Gallic acid; D-Galactarate; D-Galacturonate; D-Gluconate; D-Glucarate; D-Glucuronate; L-Glutamine; L-Glutamate; Glutarate; Glycine; D-Glyceraldehyde; Glycine betaine; (R)-Glycerate; Glycerol; Glycolate; Glycol; L glycinylglutamine; L glycinylglutamate; Glycylglycine; L Glycinylmethionine; Glycylphenylalanine; L glycinylserine; Guanine; Guanidinoacetate; Delta Guanidinovaleric acid; Hydrogen peroxide; Hydrogen sulfide; L-Homocysteine; Hexadecanoate (n-C16:0); Hexadecenoate (n-C16:1); Mercury charged 2; Homogentisate; L-Histidine; L histidinylglycine; L histidinylhistidine; L-Homoserine; Heptanoate; Hexanoate (n-C6:0); Hypoxanthine; Isocitrate; L-Isoleucine; Indole 3 acetate; Indole; Inosine; Isethionic acid; D-Lactate; L-Lactate; D Leucine; L-Leucine; Leucylleucine; Linoleic acid (all cis C18:2) n-6; Lipopolysacharide LPS from P putida KT2440; D-Lysine; L-Lysine; M-Xylene; D-Malate; L-Malate; D-Mannose; D Mannuronate; Mycobactin T; Methanol; L-Methionine; S-Methyl-L-methionine; Methanesulfonate; Nicotinate; Nitrite; Nitrate; Nitric oxide; Nonanoate; O methyltoluene.
Boundary reactions, extracellular space, leaves the system: Oxaloacetate; Octadecanoate (n-C18:0); Octadecenoate (n-C18:1); Octanoate (n-C8:0); D-Ornithine; Ornithine; Orotate; Oxalate; 2-Oxoarginine; P-methyltoluene; Phenylacetic acid; Phenylacetaldehyde; Pb2; Phenylethyl alcohol; Phenethylamine; Pentanesulfonate; D-phenylalanine; L-Phenylalanine; 10 Phenyldecanoic acid; 7 Phenylheptanoic acid; 6 Phenylhexanoic acid; Protoheme; 9 Phenylnonanoic acid; 8 Phenyloctanoic acid; 5 phenylvaleric acid; Phenylpyruvate; (R)-Pantothenate; Propionate (n-C3:0); Diphosphate; Beta 1 4 glycosidic 1 beta D mannuronic 4L guluronic acid; Beta 1 4 glycosidic 2 beta D mannuronic 3L guluronic acid; Beta 1 4 glycosidic 3 beta D mannuronic 2L guluronic acid; Beta 1 4 glycosidic 4 beta D mannuronic 1L guluronic acid; Prealginate KT2440 beta 1 4 linked copolymers of bL guluronic acid 5 units; D-Proline; L-Proline; L-Prolinylglycine; Pentanoate; Putrescine; Petroselaidic acid; Pyridoxamine; Pyoverdine; Pyoverdine P putida specific; Pyruvate; Quinate; D-Ribose; Antimonite; D-Serine; L-Serine; Siroheme; Shikimate; Sulfur dioxide; Sulfite; Spermidine; Succinate; Sulfoacetate; Triacylglycerol hexadecanoate; Triacylglycerol octadecanoate; Triacylglycerol nC181d9; Triacylglycerol nC182d9d12; Taurine; Thiocyanate; L-Threonine; Thymine; Trimmer of D mannuronate; 2 4 6 Trinitrotoluene; Toluene; L-Tryptophan; Thiosulfate; Tetradecanoate (n-C14:0); Tetradecenoate (n-C14:1); Tetracycline; D Tyrosine; L-Tyrosine; Uracil; Urea; Uridine; Vaccenic acid; D Valine; L-Valine; Vanillin; Vanillate; Xanthine; 4 Hydroxypentanoate; 4 Oxopentanoate; 3-Oxoadipate; 4-Aminobutanoate; 4-Hydroxybenzoate; Cis 4 Hydroxy D proline; Trans 4 Hydroxy L proline; 5-Aminopentanoate; 5-Methylcytosine; 5-Oxoproline; 6 acetylthiohexanoic acid; 6-Hydroxynicotinate; D-Methionine; L-alanine-L-glutamate; N-Carbamoylputrescine; 3 Hydroxy 4Z decenic acid; 3 Hydroxy 4 acetylthiobutanoic acid; 3 Hydroxy 6acetylthiohexanoic acid; 3 hydroxy cis myristol 7 en; 3 hydroxydecanoic acid; 3 Hydroxydodecanoic 5 en acid; 3 Hydroxydodecanoic 6 en acid; 3 Hydroxydodecanoic acid; 3 Hydroxyhexadecanoic acid; 3 hydroxyheptanoic acid; 3 hydroxyhexanoic acid; 3 hydroxynonanoic acid; 3 hydroxyoctanoic acid; 3 Hydroxyphenylbutanoic acid; 3 Hydroxy 10 phenyldecanoic acid; 3 Hydroxy 7 phenylheptanoic acid; 3 Hydroxy 6 phenylhexanoic acid; 3 Hydroxy 9 phenylnonanoic acid; 3 Hydroxy 8 phenyloctanoic acid; 3 Hydroxy 5 phenylpentanoic acic; 3 Hydroxypentanoic acid; 3 hydroxy 5Z 8Z tetradecedienic acid; 3 hydroxy 5Z tetradecenic acid; 3 Hydroxytetradecanoic acid; Trans 4 Hydroxycinnamate; Acetate; Acetoacetate; Acetaldehyde; Cis-Aconitate; O-Acetyl-L-serine; R Acetoin; Adenine; Adenosine; Adenosylcobalamin; Silver; Agmatine; 2-Oxoglutarate; Beta-Alanine; D-Alanine; L-Alanine; D-Alanyl-D-alanine; L alaninylhistidine; L alaninylleucine; L alaninylthreonine; L alaninyltryptophan; Alginate 1 units of acetylated D mannuronate and 4 units ofL guluronate; Alginate 2 units of acetylated D mannuronate and 3 units ofL guluronate; Alginate 3 units of acetylated D mannuronate and 2 units ofL guluronate; Alginate 4 units of acetylated D mannuronate and one unit ofL guluronate; Alginate 5 units of D mannuronate completelly acetylated; Allantoin; Ampicillin.
Boundary reactions, extracellular space, leaves the system: Aerobactin minus Fe3; Aerobactin; D-Arginine; L-Arginine; D Asparagine; L-Asparagine; Arsenite; Arsenate; L-Aspartate; Beta alanylL alanine; Beta alanyl beta alanine; Beta alanylL glycine; Beta alanylL leucine; Beta Alaninamide; (R)-3-Hydroxybutanoate; Biliverdin cytosol.
Boundary reactions, extracellular space, both ways: Calcium; Chloride; CO2; Co2+; Copper; Fe2+; D-Glucose; H2O; H+; Bicarbonate; Potassium; Magnesium; Manganese; Molybdate; Sodium; Ammonium; Nickel; Phosphate; Selenate; Sulfate; Tungstate; Zinc; N Acetylmethionine sulfoximine; N Acetylphosphinothricin; 2 Decanone; 3 Decanone; 4 Decanone; Methionine sulfoximine; 2 Nonanone; L Phosphinothricin; 2 Undecanone.
Boundary reactions, extracellular space, enters the system: O2.

Subsystem: Extracellular exchange